# 1-(Methylnitrosoamino)-4-(3-pyridinyl)-1,4-butanediol <=> 5-(3-Pyridyl)-2-hydroxytetrahydrofuran + N-Nitrosomethanamine
KEGG reaction R09434

Equation
1-(Methylnitrosoamino)-4-(3-pyridinyl)-1,4-butanediol <=> 5-(3-Pyridyl)-2-hydroxytetrahydrofuran + N-Nitrosomethanamine

Compounds
N-Nitrosomethanamine (C19568, CH4N2O)
1-(Methylnitrosoamino)-4-(3-pyridinyl)-1,4-butanediol (C19577, C10H15N3O3)
5-(3-Pyridyl)-2-hydroxytetrahydrofuran (C19578, C9H11NO2)

Substrate-product pairs
N-Nitrosomethanamine / 1-(Methylnitrosoamino)-4-(3-pyridinyl)-1,4-butanediol (RC02535)
1-(Methylnitrosoamino)-4-(3-pyridinyl)-1,4-butanediol / 5-(3-Pyridyl)-2-hydroxytetrahydrofuran (RC02536)

Pathways
Metabolism of xenobiotics by cytochrome P450 (map00980)

Comment
spontaneous
